Mycobactin biosynthesis in Mycolicibacterium paratuberculosis (strain ATCC BAA-968 / K-10) (Mycobacterium paratuberculosis)

Class: Siderophore biosynthesis

Member: Phenyloxazoline synthase MbtB, gene mbtB (MAP_2177c), UniProt Q73XY1, EC 6.3.2.-
  Cofactors: pantetheine 4'-phosphate
  Function: Involved in the initial steps of the mycobactin biosynthetic pathway. Putatively couples activated salicylic acid with serine or threonine and cyclizes this precursor to the hydroxyphenyloxazoline ring system present in this class of siderophores (By similarity).
Member: L-lysine N6-monooxygenase MbtG, gene mbtG (MAP_2170c), UniProt Q73XY8, EC 1.14.13.59
  L-lysine + NADPH + O2 = N(6)-hydroxy-L-lysine + NADP(+) + H2O [RHEA:23228]
  Cofactors: FAD
  Function: Flavoprotein monooxygenase required for N-hydroxylation of the two acylated lysine residues during mycobactin assembly, thus producing the hydroxamate groups necessary for iron sequestration. Is also able, but less efficiently, to hydroxylate L-lysine (non acylated) in vitro (By similarity).
Member: Salicylate synthase, gene mbtI (MAP_2205c), UniProt Q73XV3, EC 5.4.99.5, 4.2.99.21, 5.4.4.2
  chorismate = isochorismate [RHEA:18985]
  isochorismate = salicylate + pyruvate [RHEA:27874]
  chorismate = prephenate [RHEA:13897]
  Cofactors: Mg(2+)
  Evidence for the pathway: by similarity
Member: Lysine N-acyltransferase MbtK, gene mbtK (MAP_1552), UniProt Q73ZP9, EC 2.3.1.-
  Function: Acyltransferase required for the direct transfer of medium- to long-chain fatty acyl moieties from a carrier protein (MbtL) on to the epsilon-amino group of lysine residue in the mycobactin core.
Member: Acyl carrier protein MbtL, gene mbtL (MAP_1555c), UniProt Q73ZP6
  Location: Cytoplasm
  Function: Acyl carrier protein involved in the formation of acyl-S-ACP intermediates within the mycobactin biosynthesis process.
Member: Medium/long-chain-fatty-acid--[acyl-carrier-protein] ligase MbtM, gene mbtM (MAP_1554c), UniProt Q73ZP7, EC 6.2.1.20, 6.2.1.47
  a long-chain fatty acid + holo-[ACP] + ATP = a long-chain fatty acyl-[ACP] + AMP + diphosphate [RHEA:45588]
  a medium-chain fatty acid + holo-[ACP] + ATP = a medium-chain fatty acyl-[ACP] + AMP + diphosphate [RHEA:50460]
  Evidence for the pathway: by similarity
Member: Acyl-[acyl-carrier-protein] dehydrogenase MbtN, gene mbtN (MAP_1553c), UniProt Q73ZP8, EC 1.3.99.-
  Cofactors: FAD
  Function: Catalyzes the dehydrogenation at the alpha-beta position of ACP-bound acyl chains. This results in the introduction of a double bond in the lipidic chain, which is further transferred to the epsilon-amino group of lysine residue in the mycobactin core by MbtK (By similarity).
